microRNA: hsa-miR-548ai
Species: Homo sapiens
Database: miRTarBase
Content: experimentally tested microRNA to target interactions; genes are those of the organism named

Weak evidence from HITS-CLIP, PMID 19536157 (2):
- MRO (maestro)
- PCDH17 (protocadherin 17)

Weak evidence from HITS-CLIP, PMID 23313552 (2):
CGAS, PARP2

Weak evidence from HITS-CLIP, PMID 23824327 (1):
- EEF1B2 (eukaryotic translation elongation factor 1 beta 2)

Weak evidence from HITS-CLIP, PMID 27418678 (1):
KPNA4

Weak evidence from PAR-CLIP, PMID 20371350 (6):
PAWR SECISBP2L SPIN4 ACVR2A ADO FTH1

Weak evidence from PAR-CLIP, PMID 21572407 (24):
- ABHD2 (abhydrolase domain containing 2, acylglycerol lipase)
- ARHGAP11A (Rho GTPase activating protein 11A)
- ARID5B (AT-rich interaction domain 5B)
- CALM1 (calmodulin 1)
- CBFB (core-binding factor subunit beta)
- CDCA4 (cell division cycle associated 4)
- CRNKL1 (crooked neck pre-mRNA splicing factor 1)
- CSNK2A1 (casein kinase 2 alpha 1)
- ELOVL5 (ELOVL fatty acid elongase 5)
- ENPP5 (ectonucleotide pyrophosphatase/phosphodiesterase family member 5)
- FHIP2A (FHF complex subunit HOOK interacting protein 2A)
- HOXA3 (homeobox A3)
- IREB2 (iron responsive element binding protein 2)
- LAMTOR3 (late endosomal/lysosomal adaptor, MAPK and MTOR activator 3)
- LCOR (ligand dependent nuclear receptor corepressor)
- NUCKS1 (nuclear casein kinase and cyclin dependent kinase substrate 1)
- PCMT1 (protein-L-isoaspartate (D-aspartate) O-methyltransferase)
- PCMTD1 (protein-L-isoaspartate (D-aspartate) O-methyltransferase domain containing 1)
- PMAIP1 (phorbol-12-myristate-13-acetate-induced protein 1)
- PRUNE2 (prune homolog 2 with BCH domain)
- RIMOC1 (RAB7A interacting MON1-CCZ1 complex subunit 1)
- SLC5A3 (solute carrier family 5 member 3)
- ZNF138 (zinc finger protein 138)
- ZNF260 (zinc finger protein 260)

Weak evidence from PAR-CLIP, PMID 22012620 (5):
- ANXA11 (annexin A11)
- CLCN3 (Cl-/H+ antiporter 3)
- MCMBP (minichromosome maintenance complex binding protein)
- SNTB2 (syntrophin beta 2)
- ZNF253 (zinc finger protein 253)

Weak evidence from PAR-CLIP, PMID 22100165 (6):
- HS3ST1 (heparan sulfate-glucosamine 3-sulfotransferase 1)
- MRPL3 (mitochondrial ribosomal protein L3)
- PEX2 (peroxisomal biogenesis factor 2)
- PURB (purine rich element binding protein B)
- SLC38A1 (solute carrier family 38 member 1)
- PCDH9 (protocadherin 9)

Weak evidence from PAR-CLIP, PMID 22291592 (1):
- ABCB7 (ATP binding cassette subfamily B member 7)

Weak evidence from PAR-CLIP, PMID 23446348 (5):
MAP3K21, NDUFA12, PPM1A, PSMG2, TOMM5

Weak evidence from PAR-CLIP, PMID 23592263 (12):
- AKIRIN1 (akirin 1)
- PLA2G2F (phospholipase A2 group IIF)
- FBXW7 (F-box and WD repeat domain containing 7)
- CDKN1B (cyclin dependent kinase inhibitor 1B)
- KREMEN1 (kringle containing transmembrane protein 1)
- FYTTD1 (forty-two-three domain containing 1)
- LATS2 (large tumor suppressor kinase 2)
- BICD2 (BICD cargo adaptor 2)
- CAVIN1 (caveolae associated protein 1)
- GID4 (GID complex subunit 4 homolog)
- NUP155 (nucleoporin 155)
- VMA21 (vacuolar ATPase assembly factor VMA21)

Weak evidence from PAR-CLIP, PMID 24398324 (3):
- PLEKHA1 (pleckstrin homology domain containing A1)
- PSMD7 (proteasome 26S subunit, non-ATPase 7)
- SVOP (SV2 related protein)

Weak evidence from PAR-CLIP, PMID 26701625 (1):
- SLC7A5 (solute carrier family 7 member 5)

Weak evidence from PAR-CLIP, PMID 27292025 (2):
- SPRYD4 (SPRY domain containing 4)
- IPO7 (importin 7)
